Drug: Betrixaban (USAN)
KEGG drug D08873
Also called: Bevyxxa (TN)

## Properties
- Formula: C23H22ClN5O3
- Exact mass: 451.1411
- Mol weight: 451.90

## Efficacy
- Antithrombotic, Factor Xa inhibitor

## Targets
- F10a

## Pathways of the targets
- Complement and coagulation cascades (hsa04610)

## Class
- Blood modifier agent
- DG01950  Antithrombotic agent
- DG01662  Factor Xa inhibitor

## Classification
- Anatomical Therapeutic Chemical (ATC) classification > B BLOOD AND BLOOD FORMING ORGANS > B01 ANTITHROMBOTIC AGENTS > B01A ANTITHROMBOTIC AGENTS > B01AF Direct factor Xa inhibitors > B01AF04 Betrixaban
- Drug groups > Blood modifier agent > DG01950  Antithrombotic agent > DG01662  Factor Xa inhibitor
- Target-based classification of drugs > Peptidases and inhibitors > Serine peptidases > Chymotrypsin family > F10a
- New drug approvals in the USA [br08319.html] > New molecular entities and new therapeutic biological products
- New drug approvals in the USA, Europe and Japan [br08328.html] > Approval dates by FDA, EMA and PMDA

## Comment
- Prevention of deep vein thrombosis and pulmonary embolism after surgery
- ATC code: B01AF04

## Cross-references
- CAS: 330942-05-7
- PubChem: 96025556
- LigandBox: D08873
